L-asparagine biosynthesis in Streptococcus agalactiae serotype Ia (strain ATCC 27591 / A909 / CDC SS700)

Class: Amino-acid biosynthesis

Sub-pathway: L-asparagine from L-aspartate (ammonia route)
Step 1 of 1: Aspartate--ammonia ligase, gene asnA (SAK_0552), UniProt Q3K2R9, EC 6.3.1.1
  L-aspartate + NH4(+) + ATP = L-asparagine + AMP + diphosphate + H(+) [RHEA:11372]
  Location: Cytoplasm
  Evidence for the pathway: by sequence model
